# S2a-S4a:*-O3c:C1b+C8y-C1b+C8y
KEGG reaction class RC00984 (atom-type changes at the reaction centre, the different atoms and the matched atoms)

## Substrate-product pairs
Albendazole / Albendazole S-oxide

## Reactions
Albendazole + Oxygen + NADPH + H+ <=> Albendazole S-oxide + NADP+ + H2O (R03712)
Albendazole + [Reduced NADPH---hemoprotein reductase] + Oxygen <=> Albendazole S-oxide + [Oxidized NADPH---hemoprotein reductase] + H2O (R12068)
